Curated chemical-gene interactions, Comparative Toxicogenomics Database
Organism: organism not stated

The compound results in decreased activity of protein:
- SRC (PMID 15213856)

Compound: CGP 77675 (MeSH C119957)
